Relations of Homo sapiens ELP4 in Comparative Toxicogenomics Database, through Pathway Commons
Pathway Commons computed the links between genes from records about chemicals. Many just mean that two genes share a chemical or a treatment in the cited papers.

ELP4 has its expression controlled by INS [PMID 28628672]; NOG [PMID 27188386].
ELP4 is affected by (-)-epigallocatechin 3-gallate [PMID 22079256]; 3-isobutyl-1-methyl-7H-xanthine [PMID 28628672]; 4,4'-sulfonyldiphenol [PMID 28628672]; O-methyleugenol [PMID 32234424]; Resveratrol [PMID 23557933]; Salinomycin [PMID 19682730]; acrolein [PMID 32699268]; acrylamide [PMID 32763439]; aflatoxin B1 [PMID 19770486, 22100608, 27153756]; all-trans-retinoic acid [PMID 20530235, 21934132, 23724009, 33167477]; alpha-pinene [PMID 32699268]; aristolochic acid A [PMID 33212167]; benzo[a]pyrene [PMID 20064835, 20106945, 21632981, 22316170, 26238291, 30157460]; calcitriol [PMID 16002434]; carbamazepine [PMID 25979313]; cisplatin [PMID 27392435]; cobalt dichloride [PMID 19376846]; copper(II) sulfate [PMID 19549813]; dexamethasone [PMID 28628672]; dicrotophos [PMID 28302478]; dorsomorphin [PMID 27188386]; doxorubicin [PMID 29803840]; entinostat [PMID 26272509, 27188386]; indometacin [PMID 28628672]; methylmercury chloride [PMID 28001369].
ELP4 is affected by ozone [PMID 32699268]; panobinostat [PMID 26272509, 27188386]; phenylmercury acetate [PMID 26272509, 27188386]; potassium chromate [PMID 22079256]; sunitinib [PMID 31533062]; temozolomide [PMID 31758290]; trichostatin A [PMID 24935251, 26272509, 27188386]; valproic acid [PMID 23179753, 24383497, 24935251, 25979313, 26272509, 27188386 and 2 more]; volatile organic compound [PMID 32699268].